Reaction class: C5a-C8y:O5a+*-*+C8y:C1b+C2c-C1b+C8y; C6a-C8y:O6a+*-*+C8y:C2c+O6a-C8y+O1a
KEGG reaction class RC01610 (atom-type changes at the reaction centre, the different atoms and the matched atoms)

Substrate-product pairs:
  3,4-Dihydroxy-9,10-secoandrosta-1,3,5(10)-triene-9,17-dione / 3-Hydroxy-5,9,17-trioxo-4,5:9,10-disecoandrosta-1(10),2-dien-4-oate

Reactions:
  3,4-Dihydroxy-9,10-secoandrosta-1,3,5(10)-triene-9,17-dione + Oxygen <=> 3-Hydroxy-5,9,17-trioxo-4,5:9,10-disecoandrosta-1(10),2-dien-4-oate (R04597)

Pathways:
  Steroid degradation (rn00984)
  Metabolic pathways (rn01100)
  Microbial metabolism in diverse environments (rn01120)
  Degradation of aromatic compounds (rn01220)

Orthologs:
  3,4-dihydroxy-9,10-secoandrosta-1,3,5(10)-triene-9,17-dione 4,5-dioxygenase [EC:1.13.11.25] (K16049)
